A glycan

Properties:
- Mass: 2209.1
- Composition: (Gal)4 (GalNAc)1 (GlcNAc)3 (LFuc)3 (Neu5Ac)1

The glycan described above: (Gal)4 (GalNAc)1 (GlcNAc)3 (LFuc)3 (Neu5Ac)1
KEGG glycan G11968

Cross-references:
- CCSD
- GlyTouCan: G14346JI
- JCGGDB: JCGG-STR015767
